Organism: Oceanospirillales/Alteromonadales
Source: RegPrecise 3
Regulator type: Transcription factor
Regulation mode: repressor (activator)
Genomes: Chromohalobacter salexigens DSM 3043 (15 genes); Reinekea sp. MED297 (15 genes); Marinomonas sp. MWYL1 (15 genes)
Most common sites: TTGGAAGAATACTACAA, TGGTAGTAAAGTTACAT, TTGTAGTATTCTTCCAA, ATGTAGTAAAATAACCA, CTGTAAGGAAATTACAG, TTGTAGTCAAACTACAA

Regulated gene orthologs, most conserved first:
- glk (Glucokinase (EC 2.7.1.2)): 3 of 3 genomes (Csal_0935, MED297_14210, Mmwyl1_1037)
- gapA (NAD-dependent glyceraldehyde-3-phosphate dehydrogenase (EC 1.2.1.12)): 3 of 3 genomes (Csal_0937, MED297_14320, Mmwyl1_1079)
- pykA (Pyruvate kinase (EC 2.7.1.40)): 3 of 3 genomes (Csal_1559, MED297_14200, Mmwyl1_1078)
- edd (Phosphogluconate dehydratase (EC 4.2.1.12)): 2 of 3 genomes (Csal_0936, Mmwyl1_1080)
- zwf (Glucose-6-phosphate 1-dehydrogenase (EC 1.1.1.49)): 2 of 3 genomes (Csal_2741, Mmwyl1_1038)
- eda (4-Hydroxy-2-oxoglutarate aldolase (EC 4.1.3.16) / 2-dehydro-3-deoxyphosphogluconate aldolase (EC 4.1.2.14)): 2 of 3 genomes (Csal_2739, Mmwyl1_1039)
- mgsA (Methylglyoxal synthase (EC 4.2.3.3)): 2 of 3 genomes (Csal_1558, Mmwyl1_1077)
- aceE (Pyruvate dehydrogenase E1 component (EC 1.2.4.1)): 2 of 3 genomes (Csal_0855, Mmwyl1_2307)
- aceF (Dihydrolipoamide acetyltransferase component of pyruvate dehydrogenase complex (EC 2.3.1.12)): 2 of 3 genomes (Csal_0856, Mmwyl1_2306)
- ppsA (Phosphoenolpyruvate synthase (EC 2.7.9.2)): 2 of 3 genomes (Csal_2062, Mmwyl1_1405)
- hexR (Central carbohydrate metabolism transcription regulator HexR, RpiR family): 2 of 3 genomes (Csal_2742, MED297_14205)
- gapB (NADPH-dependent glyceraldehyde-3-phosphate dehydrogenase (EC 1.2.1.13)): 2 of 3 genomes (MED297_17772, Mmwyl1_3958)
- gpmM (2,3-bisphosphoglycerate-independent phosphoglycerate mutase (EC 5.4.2.1)): 2 of 3 genomes (MED297_12602, Mmwyl1_0723)
- pckA (Phosphoenolpyruvate carboxykinase [ATP] (EC 4.1.1.49)): 2 of 3 genomes (MED297_10936, Mmwyl1_3504)
- gltA (Citrate synthase (si) (EC 2.3.3.1)): 2 of 3 genomes (MED297_15774, Mmwyl1_2805)
- aldE (Aldose 1-epimerase): 1 of 3 genomes (Csal_0934)
- PF00248 (Putative aldo/keto reductase): 1 of 3 genomes (Csal_0933)
- pgl (6-phosphogluconolactonase (EC 3.1.1.31), eukaryotic type): 1 of 3 genomes (Csal_2740)
- aceA (Isocitrate lyase (EC 4.1.3.1)): 1 of 3 genomes (Csal_2449)
- oxlT (Putative oxalate:formate antiporter): 1 of 3 genomes (MED297_12237)
- pgk (Phosphoglycerate kinase (EC 2.7.2.3)): 1 of 3 genomes (MED297_10216)
- ugpC (SN-glycerol-3-phosphate transport ATP-binding protein UgpC (TC 3.A.1.1.3)): 1 of 3 genomes (MED297_14225)
- pflA (Pyruvate formate-lyase activating enzyme (EC 1.97.1.4)): 1 of 3 genomes (MED297_03767)
- adhE (Alcohol dehydrogenase (EC 1.1.1.1); Acetaldehyde dehydrogenase (EC 1.2.1.10)): 1 of 3 genomes (MED297_08611)
- pykF (Pyruvate kinase (EC 2.7.1.40)): 1 of 3 genomes (MED297_17617)
- eno (Enolase (EC 4.2.1.11)): 1 of 3 genomes (MED297_13507)
- prpB (Carboxyphosphonoenolpyruvate phosphonomutase (EC 2.7.8.23)): 1 of 3 genomes (Mmwyl1_2926)

Regulog: HexR - Oceanospirillales/Alteromonadales
Biological process: Central carbohydrate metabolism
Effector: 2-keto-3-deoxy-6-phosphogluconate
Regulator family: RpiR
